# PPARG (peroxisome proliferator activated receptor gamma) (part 3 of 3)

Organism: Homo sapiens
Source: CollecTRI2
Regulator class: DNA-binding transcription factor
Content: signed links from curated resources and from text mining of abstracts (ExTRI2); counts in brackets are statements of an increase or a decrease

Repressed targets, continued:
- NOX1: ExTRI2 (2 up, 5 down); PMID 22179086, 28534509, 31656096, 21762184, 34654740
- EPAS1: ExTRI2 (1 up, 3 down); PMID 24204598, 26331539, 23375622, 29422647
- PAX8: ExTRI2; PMID 16179407
- MIR27A: ExTRI2 (1 up, 3 down); PMID 24244514, 27612006, 20060380
- JAK2: ExTRI2 (1 up, 1 down); PMID 29018784, 28483666
- SLC17A5: ExTRI2 (1 up, 1 down); PMID 29617419
- ENG (endoglin): ExTRI2; PMID 36359910
- CCNE1: ExTRI2, TRRUST (0 up, 2 down); PMID 14960510
- GJA5: ExTRI2; PMID 28962867
- TLR4: ExTRI2, GOA, GEREDB (5 up, 21 down); PMID 19846417, 18846339, 24188201, 24612634, 21104157, 20132800, 21088297, 37438583 and 18 more
- CAV2: ExTRI2 (2 up, 1 down); PMID 12813462, 36637913
- RAC1: ExTRI2 (1 up, 2 down); PMID 18209083, 19016747
- CCL2: ExTRI2, GEREDB (19 up, 30 down); PMID 16105976, 10930382, 18060855, 17255125, 20473515, 15659119, 20508203, 12110006 and 40 more
- COL1A2 (collagen type I alpha 2 chain): ExTRI2 (1 up, 3 down); PMID 19358337, 18658087, 19395477, 29416678
- TGFBI: ExTRI2; PMID 31400610
- PMAIP1: ExTRI2; PMID 28739257
- PLAU: ExTRI2 (0 up, 2 down); PMID 14515149, 16547153, 22131991
- BMPR2: ExTRI2; PMID 21888945
- CADM3 (cell adhesion molecule 3): ExTRI2 (1 up, 1 down); PMID 35198079
- GATA3: ExTRI2 (1 up, 1 down); PMID 29842880, 12900517
- HSD11B1 (hydroxysteroid 11-beta dehydrogenase 1): ExTRI2, GEREDB (1 up, 9 down); PMID 11278270, 26011171, 15199296, 15206142, 14683456
- KLF6: ExTRI2, GEREDB (0 up, 2 down); PMID 19808645, 21109018
- GATA4: ExTRI2 (1 up, 2 down); PMID 20064783, 18547288, 29377175
- LGALS4: ExTRI2; PMID 11707457
- THBS1: ExTRI2; PMID 23372933, 12023027
- CCL3 (C-C motif chemokine ligand 3): ExTRI2, GEREDB (0 up, 3 down); PMID 15698832, 31263138
- TLE3: ExTRI2 (0 up, 3 down); PMID 21459326, 25249007
- GNRHR: ExTRI2; PMID 17592024
- XRCC1: ExTRI2; PMID 35472412
- DNM1L: ExTRI2 (0 up, 4 down); PMID 27175924
- CCNA2: ExTRI2, GEREDB (1 up, 1 down); PMID 20300579
- IL23A: ExTRI2 (0 up, 3 down); PMID 33659001, 26062999
- KCNA5: ExTRI2 (1 up, 1 down); PMID 35051861
- JAK1 (Janus kinase 1): ExTRI2; PMID 28428136
- BGN: ExTRI2; PMID 20363918
- TIMP1: ExTRI2; PMID 20021931, 25618409, 29268377
- CLCA1: ExTRI2; PMID 18053220
- PDGFB: ExTRI2; PMID 28275008
- CCNC: ExTRI2; PMID 19825830
- CCN2: ExTRI2, GOA, GEREDB, NTNU Curated (6 up, 43 down); PMID 31023188, 11590167, 16306131, 18991162, 18274641, 16723090, 19902320, 19466435 and 18 more
- CCL20: ExTRI2, NTNU Curated (0 up, 2 down); PMID 21109018, 31151410
- GGH: ExTRI2 (0 up, 3 down); PMID 15191358, 11564716
- HMGB1 (high mobility group box 1): ExTRI2 (2 up, 14 down); PMID 26721185, 24485891, 31839751, 35738501, 21617575, 23316104, 34624942, 19699780
- YAP1: ExTRI2 (0 up, 2 down); PMID 33218077, 27528232
- IGKV2D-26: ExTRI2 (0 up, 3 down); PMID 15677767
- CXCL11: ExTRI2, GEREDB (2 up, 4 down); PMID 10843708, 20810571, 19276231, 25001926, 22944249, 30617967
- CYBB: ExTRI2 (0 up, 8 down); PMID 35051861, 29800789, 18633188, 19562688, 34055194, 23295156, 20651824
- LBP: ExTRI2; PMID 23963324
- CD5L: ExTRI2, GEREDB, NTNU Curated (0 up, 3 down); PMID 16127159, 21697282
- TBXA2R (thromboxane A2 receptor): ExTRI2, GEREDB, NTNU Curated (0 up, 4 down); PMID 11777901, 16499875, 16156795, 11409645
- POMC: ExTRI2 (4 up, 9 down); PMID 30149043, 25083994, 16430724, 16380670, 15585550, 27199455, 19919817, 29849538 and 3 more
- IL33R: ExTRI2; PMID 32811992, 21068720
- C1QTNF3: ExTRI2, TFactS, NTNU Curated; PMID 15157741, 17299102
- KLK3: ExTRI2 (0 up, 4 down); PMID 11034093, 14977855, 16452400
- COL10A1 (collagen type X alpha 1 chain): GEREDB; PMID 16023420, 20414969
- HIPK2: ExTRI2; PMID 26417420
- PPP3CA: ExTRI2 (0 up, 2 down); PMID 27456070
- YWHAG: ExTRI2; PMID 28642874
- KCNJ8: ExTRI2; PMID 23500542
- LRP8: ExTRI2; PMID 36624108
- IGHE: ExTRI2 (0 up, 3 down); PMID 12150985, 37051264
- CSF3: ExTRI2 (0 up, 2 down); PMID 29740932, 12594295
- HADHB: ExTRI2 (1 up, 1 down); PMID 16156795, 16499875
- CDK5: ExTRI2; PMID 31379559
- RB1: ExTRI2, NTNU Curated (2 up, 1 down); PMID 22472882, 22194735, 20484415, 17393321
- IL4: ExTRI2, CytReg, GEREDB, NTNU Curated (3 up, 9 down); PMID 14573767, 19217272, 29740932, 30710547, 29721374, 34445339, 16633734, 21295961 and 1 more
- ALCAM: ExTRI2; PMID 34995009
- COL18A1: ExTRI2; PMID 19880209
- CHRNA4: ExTRI2; PMID 24412748
- GLS: SIGNOR (0 up, 3 down); PMID 33754076
- DNMT3B: ExTRI2; PMID 21057085
- BTRC: ExTRI2; PMID 17569795
- APP: ExTRI2, GEREDB (3 up, 15 down); PMID 20413872, 10632585, 16787414, 16828233, 17112302, 27543203, 16472958, 19422805 and 19 more
- MERTK: ExTRI2 (0 up, 3 down); PMID 35642056, 25972766
- RPS6KB1 (ribosomal protein S6 kinase B1): ExTRI2 (0 up, 2 down); PMID 23766271, 20600147
- CDK7: ExTRI2; PMID 17373752
- PLG: ExTRI2 (1 up, 1 down); PMID 22221092, 22131991
- CITED2: ExTRI2, NTNU Curated (2 up, 2 down); PMID 23212831, 26331539, 28115365
- TRPC1: ExTRI2; PMID 25391250
- ITGB1: ExTRI2; PMID 16795079
- CDK6: ExTRI2; PMID 30018246, 23843889, 31817161, 22508966
- MMP1: ExTRI2, HTRI, TRRUST, GEREDB, NTNU Curated, DoRothEA_A (3 up, 14 down); PMID 15090544, 11869069, 19046432, 19296842, 14515149, 22135743, 21480623, 25496486 and 3 more
- PAPPA: ExTRI2, GEREDB (1 up, 2 down); PMID 16388849, 19075649, 17706792
- IL33: ExTRI2 (1 up, 1 down); PMID 29095435, 21190867
- TIMP4: ExTRI2 (1 up, 1 down); PMID 26597823
- NT5E: ExTRI2; PMID 34302921
- MMP9: ExTRI2, TRRUST, TFactS, NTNU Curated, DoRothEA_A (7 up, 66 down); PMID 20021931, 9665460, 22207709, 22472882, 14534304, 29581787, 12947137, 33636289 and 43 more
- IL6 (interleukin 6): ExTRI2, GOA, GEREDB, NTNU Curated (9 up, 67 down); PMID 19067726, 20376096, 20473515, 18927280, 12215492, 18762411, 15526907, 16794398 and 63 more
- FGF2: ExTRI2 (1 up, 1 down); PMID 32138468, 36359910, 29924913
- CD44 (CD44 molecule (IN blood group)): ExTRI2, GEREDB; PMID 18288266, 37531231
- FSHB: ExTRI2 (1 up, 1 down); PMID 21076077, 17592024
- IL36A: ExTRI2; PMID 34445339
- RBP4: ExTRI2, NTNU Curated (8 up, 2 down); PMID 22253419, 21487070, 18697866, 23144467, 28026829
- PTGS1: ExTRI2 (1 up, 1 down); PMID 23934545, 26210873
- ANGPT1 (angiopoietin 1): ExTRI2; PMID 16412567
- CDH11 (cadherin 11): ExTRI2 (1 up, 5 down); PMID 8770873, 10381155
- CA9 (carbonic anhydrase 9): ExTRI2 (0 up, 3 down); PMID 36905861
- MET: ExTRI2 (1 up, 5 down); PMID 10558888, 25168821
- NUP62: ExTRI2 (0 up, 4 down); PMID 24696378, 29740932, 29686698, 23640460
- MMP10: ExTRI2; PMID 33809289
- SLC22A1: ExTRI2; PMID 28154092
- CYP11B2: ExTRI2 (0 up, 5 down); PMID 21106862, 28800627
- CX3CR1: ExTRI2, GEREDB (1 up, 6 down); PMID 19850645, 16908772, 33841075, 23085268, 22815945, 20702809, 16633734, 30816678
- CD8A: ExTRI2 (0 up, 2 down); PMID 31681267, 32405439
- SERPINF1 (serpin family F member 1): ExTRI2 (1 up, 1 down); PMID 22714093, 29180961, 19188429
- SLC6A3: ExTRI2; PMID 18946735
- IL22: ExTRI2; PMID 21068720
- PLA2G1B: ExTRI2; PMID 28609844
- PDCD4: ExTRI2 (4 up, 1 down); PMID 28522568, 36082081
- TBXAS1: ExTRI2, NTNU Curated (0 up, 3 down); PMID 10930400
- HSD3B2: ExTRI2; PMID 17138841
- BAX: ExTRI2 (3 up, 3 down); PMID 31749326, 29928066, 30551535, 23934545, 17316361, 12736714, 33751408, 23605322
- ALB: ExTRI2, NTNU Curated (2 up, 1 down); PMID 19932685, 32565767, 20529675
- CXCR3: ExTRI2 (0 up, 2 down); PMID 24953713, 25722716
- TGFBR1: ExTRI2, GOA (0 up, 2 down); PMID 28467929, 18627765, 23544048
- ANGPT2 (angiopoietin 2): ExTRI2 (1 up, 1 down); PMID 20634487, 36359910
- SERPINE1: ExTRI2, TRRUST, TFactS, GEREDB, NTNU Curated, DoRothEA_A (22 up, 19 down); PMID 10073956, 14581151, 11230363, 10329404, 17995524, 18278065, 17906687, 15990085 and 25 more
- ACE: ExTRI2, GEREDB (0 up, 3 down); PMID 18344629, 20613959, 24200052, 24582928
- MMP2: ExTRI2, GEREDB (2 up, 18 down); PMID 17625041, 19345798, 17425848, 16609149, 15838654, 17908458, 26299428, 29581787 and 11 more
- MMP8: ExTRI2 (0 up, 3 down); PMID 34490481, 30470240
- RORA: ExTRI2 (1 up, 1 down); PMID 17545671, 9543393, 19494286
- HES1: ExTRI2; PMID 34408185
- MSR1: ExTRI2, GEREDB (2 up, 3 down); PMID 11007963, 9422508, 23333385, 20170635, 19928818, 21952555
- DLK1: ExTRI2, NTNU Curated (2 up, 2 down); PMID 21585338, 34408185, 24513447
- RHOBTB1: ExTRI2 (1 up, 1 down); PMID 23040068, 31789920, 38196837, 30896450
- CYBA: ExTRI2, GEREDB (1 up, 12 down); PMID 11172467, 26108185, 35051861, 24352801, 15750262
- GDF5: ExTRI2 (1 up, 1 down); PMID 24708348, 36901991
- CXCL3: ExTRI2, CytReg (2 up, 7 down); PMID 27512010, 28220523, 19417127, 32937687, 27992530, 12572868
- MMP12: ExTRI2, GEREDB, NTNU Curated (0 up, 3 down); PMID 16127159, 33781257
- GLP1R: ExTRI2; PMID 34159197, 34326274
- SNAI2: ExTRI2; PMID 24976296
- MPO: ExTRI2, NTNU Curated (1 up, 2 down); PMID 14668325, 37698622, 28609844
- CRTC2: ExTRI2 (1 up, 1 down); PMID 31419397, 30362509
- NPPB: ExTRI2 (1 up, 2 down); PMID 16456235, 11581147, 34305596, 24039778, 35608026
- CSF2: ExTRI2 (0 up, 4 down); PMID 21036914, 29740932, 12594295, 12086407
- MUC5AC: ExTRI2, GEREDB (1 up, 5 down); PMID 15265318, 12749691, 30061200, 25649981, 19576043, 18053220, 31073274
- HP: ExTRI2, NTNU Curated (2 up, 7 down); PMID 19952271, 14697247, 30123388
- PDGFRA: GEREDB; PMID 11278956
- MYC: ExTRI2, TRRUST, GEREDB, NTNU Curated, DoRothEA_A (1 up, 21 down); PMID 11973610, 17462534, 16405739, 19075513, 29581787, 25516376, 37531231, 37393598 and 9 more
- IL13: ExTRI2, NTNU Curated (3 up, 3 down); PMID 19103521, 33106586, 21295961, 37120582, 31630176, 23201068
- E2F2: ExTRI2; PMID 31467515
- PPP1R14A (protein phosphatase 1 regulatory inhibitor subunit 14A): GEREDB; PMID 20008283
- GPT: ExTRI2 (2 up, 1 down); PMID 23251143, 35136484
- AGT (angiotensinogen): ExTRI2, NTNU Curated (3 up, 6 down); PMID 19564408, 17622738, 20613959, 31513814, 17148564, 16891009, 30863432
- MIR613: ExTRI2 (0 up, 2 down); PMID 24751522
- EVX1: ExTRI2; PMID 18757431
- SMARCA4: ExTRI2 (0 up, 3 down); PMID 25633415
- BMP2: ExTRI2 (1 up, 1 down); PMID 27877072, 23937351, 23316218
- SRCIN1: ExTRI2; PMID 29035365
- MKI67: ExTRI2; PMID 31760184
- PLAT: ExTRI2; PMID 12947319
- PDK2: ExTRI2, TRRUST (0 up, 2 down); PMID 15955060
- ADRB3: ExTRI2 (1 up, 1 down); PMID 11118014
- SELE (selectin E): ExTRI2; PMID 15970520, 18710415
- MAPT: ExTRI2; PMID 27543203
- SLC16A5: ExTRI2 (1 up, 1 down); PMID 30923035
- LEPR: ExTRI2, GEREDB (1 up, 1 down); PMID 17393179, 19299451
- IL1B: ExTRI2, GOA (11 up, 27 down); PMID 35520738, 20801631, 26549801, 26673543, 28428136, 26238426, 20410836, 36734198 and 29 more
- PDE3B (phosphodiesterase 3B): ExTRI2, GEREDB (3 up, 1 down); PMID 12729899, 21095182
- STAT1: ExTRI2 (1 up, 3 down); PMID 10448095, 25578352, 28428136, 32903307
- ACTA1: ExTRI2 (2 up, 7 down); PMID 15077315, 33757521, 14960159, 19894400, 33952842, 23544048, 16094720, 37308028 and 1 more
- NR5A1: ExTRI2; PMID 20064783
- NGF: ExTRI2 (1 up, 1 down); PMID 28885690, 35121022, 33082140
- LRP2: ExTRI2, NTNU Curated (5 up, 3 down); PMID 21311715
- STAT5B (signal transducer and activator of transcription 5B): ExTRI2 (1 up, 3 down); PMID 12869640, 18431514, 10448095, 18431512, 21542777
- SYNPO: ExTRI2; PMID 28277542
- ACAN: ExTRI2 (1 up, 1 down); PMID 17259668, 36875721
- GCG: ExTRI2, NTNU Curated (0 up, 11 down); PMID 17962386, 11707457, 28391584, 15474499, 19338578
- E2F1: ExTRI2; PMID 26743080, 30798576, 28095325
- CCL11: ExTRI2, CytReg, NTNU Curated (4 up, 2 down); PMID 15531761, 22206772, 23934545
- CD80: ExTRI2; PMID 21415255
- TNFRSF11B (TNF receptor superfamily member 11b): ExTRI2, TRRUST, GEREDB, DoRothEA_A (1 up, 8 down); PMID 12056809, 11485016, 20150512, 18931513, 19438902, 22947224, 18160840, 15846185
- SFRP5: ExTRI2 (2 up, 2 down); PMID 33987382, 29066306, 33814272, 34558644
- MLYCD: ExTRI2; PMID 11171602
- SHBG: ExTRI2, NTNU Curated (1 up, 8 down); PMID 19179433, 34335746, 19786070, 17322577, 24142580, 26441241
- TGFB3: ExTRI2 (0 up, 2 down); PMID 18272045, 29740932
- TLR2: ExTRI2, GEREDB (1 up, 2 down); PMID 17237441, 25604313, 25504154
- NGB: ExTRI2 (0 up, 3 down); PMID 28410531
- CXCL1: ExTRI2 (1 up, 2 down); PMID 28220523, 24120921, 15799829
- CTNNB1: ExTRI2, SIGNOR, GEREDB, NTNU Curated (7 up, 34 down); PMID 20303941, 14764597, 15190077, 19075513, 12021175, 18444964, 32985377, 25720524 and 30 more
- S100A12: ExTRI2, GEREDB (0 up, 2 down); PMID 14644389
- CYP19A1: ExTRI2, TFactS, NTNU Curated (2 up, 44 down); PMID 12130549, 10749129, 11476957, 15459115, 22787115, 22050908, 33628365, 10553854 and 12 more
- PRKAB1: ExTRI2; PMID 23155420, 20814441
- STAT6: ExTRI2; PMID 32636842
- BSG: ExTRI2 (1 up, 6 down); PMID 17055343, 16860414, 17007354
- MMP28: ExTRI2 (1 up, 1 down); PMID 20663893
- CXCL12: ExTRI2 (1 up, 2 down); PMID 32556197, 34834449, 32345753
- MAP4K4: ExTRI2, NTNU Curated (0 up, 2 down); PMID 16461467
- CXCL8: ExTRI2, GEREDB, NTNU Curated (9 up, 33 down); PMID 18485432, 20554962, 15331599, 15720834, 20107546, 16303327, 20889551, 19395102 and 34 more
- SEMA6B: ExTRI2; PMID 16525649
- COPS5: ExTRI2, GEREDB, NTNU Curated (0 up, 7 down); PMID 18593980
- TNFSF11: ExTRI2 (2 up, 3 down); PMID 22591774, 18095059, 18513951, 22947224, 24753250
- ABCA3: ExTRI2 (2 up, 1 down); PMID 36115154
- TWIST1: ExTRI2 (1 up, 3 down); PMID 27825360, 24322444, 24976296, 23221346
- MIR130A: ExTRI2 (0 up, 2 down); PMID 35343021, 25595716
- ALOX5AP: ExTRI2; PMID 31010302
- ENPP2: ExTRI2; PMID 36536251
- ATG4D: ExTRI2; PMID 35186942
- RHOA: ExTRI2 (1 up, 2 down); PMID 23040068, 20089905, 18209083, 21664967
- RASSF5: ExTRI2 (0 up, 3 down); PMID 16352687
- CFL1: ExTRI2; PMID 36364935
- ILK: ExTRI2 (0 up, 3 down); PMID 24361375, 19147542
- CD40LG: ExTRI2 (0 up, 2 down); PMID 16831022, 17164134
- TOMM40: ExTRI2; PMID 28065845
- CCL5: ExTRI2, GEREDB, NTNU Curated (0 up, 14 down); PMID 12909507, 20663893, 11932328, 16864989, 26024894, 17130903, 11592060, 16330064 and 3 more
- CCND3 (cyclin D3): ExTRI2; PMID 15569667
- ADAMTS4 (ADAM metallopeptidase with thrombospondin type 1 motif 4): ExTRI2, GEREDB (1 up, 2 down); PMID 14534304, 34094856
- CMKLR1: ExTRI2 (1 up, 4 down); PMID 30873215, 25789586
- CANX: ExTRI2; PMID 29522763
- ENO1: ExTRI2; PMID 37024456
- SMAD3: ExTRI2, TFactS (0 up, 2 down); PMID 25704091, 28207769
- ATG5: ExTRI2 (1 up, 1 down); PMID 29740932, 26790955
- CCND1: ExTRI2, TRRUST, GEREDB, NTNU Curated, DoRothEA_A (4 up, 58 down); PMID 15041706, 15193259, 15486348, 14764597, 19075513, 18927468, 20651819, 23455892 and 32 more
- CEBPD: ExTRI2 (0 up, 3 down); PMID 11278956, 12215492
- CD3E: ExTRI2; PMID 7740238
- PAK1: ExTRI2; PMID 35636075
- PTHLH: ExTRI2 (0 up, 2 down); PMID 28739257, 15450387
- PDLIM3: ExTRI2; PMID 33814272
- BCAT2: ExTRI2; PMID 30316815
- MYOG: ExTRI2, GEREDB (1 up, 4 down); PMID 16838108, 29127356, 16971566, 11477074
- APOB: ExTRI2, TRRUST, GEREDB, DoRothEA_A (1 up, 4 down); PMID 16542871, 24841086, 22378291, 26082365
- FN1: ExTRI2, GEREDB, NTNU Curated (5 up, 26 down); PMID 16321227, 15908479, 12055599, 19466435, 18278065, 14693716, 18658087, 35704469 and 15 more
- HEY2: ExTRI2; PMID 29377175
- AASS: ExTRI2; PMID 37393340
- SOX2: ExTRI2; PMID 28642874, 22531638
- CYP3A7 (cytochrome P450 family 3 subfamily A member 7): GEREDB; PMID 12958193
- HIF1A: ExTRI2 (5 up, 8 down); PMID 19563910, 27432037, 35308169, 29344293, 25391250, 35664064, 36088760, 16815147 and 1 more
- CYP24A1 (cytochrome P450 family 24 subfamily A member 1): ExTRI2; PMID 22884583
- IFNG: ExTRI2, CytReg, NTNU Curated (6 up, 22 down); PMID 19160541, 15187132, 15265789, 27633957, 19380830, 30471095, 24044676, 24371580 and 9 more
- CFLAR: ExTRI2, TRRUST, GEREDB (0 up, 5 down); PMID 17172826
- TGFB2: ExTRI2; PMID 29740932
- SELP (selectin P): ExTRI2 (0 up, 2 down); PMID 25675995
- ETS1: ExTRI2 (0 up, 2 down); PMID 11707695, 16556873
- ROCK2: ExTRI2 (0 up, 2 down); PMID 23040068, 25385762
- CREB1: ExTRI2; PMID 31938037, 28757373
- ORM1: GEREDB; PMID 17240171
- AKT1: ExTRI2 (15 up, 13 down); PMID 26674985, 37942548, 30454889, 26643367, 36938425, 16155101, 23766271, 20212046 and 20 more
- NOS2: ExTRI2, GEREDB, NTNU Curated (16 up, 70 down); PMID 19997048, 15950726, 10848596, 11595817, 10203248, 27633957, 22819108, 15086905 and 61 more
- CXCR4: ExTRI2 (0 up, 16 down); PMID 27556298, 17390024, 32556197, 36364935, 18779872, 17707368, 24842333
- ALDH1A3: ExTRI2 (0 up, 4 down); PMID 29873276
- ABCB1: ExTRI2 (0 up, 4 down); PMID 26673993, 26053275, 20556576, 37421781, 31545293, 19317219
- HTATIP2: ExTRI2; PMID 33089034
- CDH2: ExTRI2, NTNU Curated (1 up, 4 down); PMID 21159608, 24976296, 12065618
- SPP1 (secreted phosphoprotein 1): ExTRI2, GEREDB, NTNU Curated (1 up, 22 down); PMID 11861425, 11426586, 36536251, 23447133, 31277946, 24569375, 18511847, 34462564 and 1 more
- EIF4EBP1: ExTRI2 (0 up, 2 down); PMID 16155101
- NTRK2: ExTRI2 (1 up, 1 down); PMID 23927864, 22948091
- INSR: ExTRI2, GEREDB, NTNU Curated (1 up, 6 down); PMID 11334412, 18310298, 21514293, 19587804, 28025108, 35622613, 33648410
- COL2A1: ExTRI2 (1 up, 2 down); PMID 17259668, 29187585, 36875721
- BCL2: ExTRI2, HTRI, TRRUST, GEREDB, NTNU Curated, DoRothEA_A (20 up, 14 down); PMID 15067355, 14960510, 19956851, 15094967, 15878253, 19540934, 31749326, 30018246 and 18 more
- CD4 (CD4 molecule): ExTRI2 (0 up, 2 down); PMID 19380830, 32405439
- SOX9: ExTRI2 (0 up, 4 down); PMID 25720524, 23583560, 24631504, 34408185
- CYP17A1: ExTRI2; PMID 11889176
- TRPC6: ExTRI2 (1 up, 7 down); PMID 27895156, 34950652, 25391250
- CTSS: ExTRI2, GEREDB (1 up, 8 down); PMID 20630681, 33781257, 36293172, 31017016
- BGLAP: ExTRI2, GEREDB, NTNU Curated (2 up, 11 down); PMID 12704187, 27168816, 31709625, 16828750, 34113980, 23937351
- HSPA5: ExTRI2 (1 up, 2 down); PMID 36213491, 22433868, 23843889
- PEA15: ExTRI2, NTNU Curated (0 up, 5 down); PMID 23105093
- TNIP1: ExTRI2, NTNU Curated; PMID 22001530
- PAX6: ExTRI2 (0 up, 3 down); PMID 17962386, 11707457
- IL12B: ExTRI2 (0 up, 4 down); PMID 11327705, 11592060, 17237441, 22925536
- EDNRB: ExTRI2 (1 up, 1 down); PMID 20516393, 31712626
- LDLR: ExTRI2, GEREDB, NTNU Curated (8 up, 6 down); PMID 19594758, 19681867, 22593575, 23840542, 24594319, 19808779, 35334934, 36830035
- GSK3B: ExTRI2 (3 up, 3 down); PMID 25544382, 21837368, 21613824, 27602497, 28207769, 26116229, 29163854, 25766531
- PDCD1: ExTRI2; PMID 31742928
- BCL6: ExTRI2; PMID 33089034
- NOD1: ExTRI2; PMID 27836539
- LCN2: ExTRI2 (1 up, 5 down); PMID 18535486, 32188494, 25349823, 11397807, 18615580, 12767049, 12614196, 24465207
- PSEN1: ExTRI2; PMID 30383537
- EPHX2: ExTRI2 (1 up, 4 down); PMID 21291492, 19644452, 22525341
- EGR1: ExTRI2, NTNU Curated (6 up, 19 down); PMID 15023995, 12468449, 22677361, 22046279, 19657050, 32992165, 18093593, 20008548 and 12 more
- SORT1: ExTRI2 (1 up, 1 down); PMID 20805226, 19219422
- CCR6: ExTRI2; PMID 32405439
- TSHR: ExTRI2, TRRUST, DoRothEA_A (2 up, 2 down); PMID 17614769, 15291748, 11994387
- C1QTNF9: ExTRI2; PMID 23212557
- KRT5: ExTRI2; PMID 32594829
- KLF15: ExTRI2; PMID 24708348, 26692489
- DUOX2: ExTRI2 (0 up, 3 down); PMID 15828226, 20127524, 24352801
- LGALS3: ExTRI2; PMID 18652780, 33952842
- ODC1: ExTRI2; PMID 11494023
- PRRT2: ExTRI2; PMID 21860594
- TNFRSF8: ExTRI2 (0 up, 2 down); PMID 12165097
- METRNL: ExTRI2; PMID 27748745
- AGER: ExTRI2, TRRUST, GEREDB (3 up, 26 down); PMID 18855759, 16368901, 20004657, 18538667, 19902320, 20372816, 22352842, 24485891 and 9 more
- MCM7: ExTRI2, GEREDB, NTNU Curated (0 up, 10 down); PMID 12677008, 20300579
- APOBR: ExTRI2, TRRUST, DoRothEA_A (0 up, 3 down); PMID 12700342, 22190030
- RETN: ExTRI2, TRRUST, TFactS, GEREDB, NTNU Curated, DoRothEA_A (20 up, 27 down); PMID 20360975, 12504108, 19126543, 16876120, 19564408, 12437985, 22573555, 11373275 and 25 more
- MAP3K14: NTNU Curated; PMID 16461467
- MAF: GEREDB, NTNU Curated (0 up, 2 down); PMID 14521912
- CD40: ExTRI2, GEREDB, NTNU Curated (2 up, 5 down); PMID 17183189, 14634082, 16864989, 18455351, 20489656
- HDAC1: ExTRI2, GOA (0 up, 4 down); PMID 35072921, 24731470, 31923609
- F3: ExTRI2, NTNU Curated (0 up, 3 down); PMID 22140576
- DNMT1: ExTRI2; PMID 21057085
- TRH: ExTRI2; PMID 19900503
- SETD7: ExTRI2 (3 up, 1 down); PMID 34592314
- PKM: ExTRI2, NTNU Curated (1 up, 2 down); PMID 23130662, 22334075, 30428057, 23917405
- PAQR9: ExTRI2; PMID 34474167
- TNF: ExTRI2, GOA, GEREDB, NTNU Curated (33 up, 76 down); PMID 20376096, 20473515, 19031802, 11009565, 11124825, 14656714, 17532302, 20089779 and 93 more
- MIF: ExTRI2, GEREDB, NTNU Curated (4 up, 5 down); PMID 20093039, 18703634, 27544994, 37329807
- IL18: ExTRI2; PMID 28176248
- IGFL4: ExTRI2; PMID 34445339
- CFTR: ExTRI2; PMID 19403648, 21052534
- IFNB1: ExTRI2, CytReg (4 up, 9 down); PMID 21148557, 21571064, 30143592
- PFKP: ExTRI2, GOA; PMID 28467929
- CD274: ExTRI2 (4 up, 5 down); PMID 37096255, 19535643, 25072357, 37105516, 37373038, 33218268, 33159889

Targets with no sign in the literature, given a positive sign by the database's default rules (151):
- AACS: ExTRI2, NTNU Curated; PMID 20102333
- ABCB4: ExTRI2; PMID 32212926
- ABCC1 (ATP binding cassette subfamily C member 1 (ABCC1 blood group)): ExTRI2; PMID 26673993
- ABHD15: ExTRI2; PMID 24236098
- ACADVL: ExTRI2; PMID 28647730
- ACOT1: ExTRI2; PMID 22874998
- ACOX1: ExTRI2; PMID 37759171, 22563432
- ACSL5: ExTRI2; PMID 36535362, 17495181
- ADAM28: ExTRI2; PMID 14534304
- ADRB2: ExTRI2; PMID 20840543
- ADSS2 (adenylosuccinate synthase 2): NTNU Curated; PMID 24164426
- AGPAT2: ExTRI2; PMID 18697866
- AGR2 (anterior gradient 2, protein disulphide isomerase family member): ExTRI2; PMID 11397807
- AKAP12: ExTRI2; PMID 34023860
- AKT2: ExTRI2; PMID 33027655
- APC: ExTRI2; PMID 28649987
- APLP2: ExTRI2; PMID 31226166
- APOA2: GEREDB; PMID 17026988
- APOA4: NTNU Curated; PMID 18809223
- APOC2: ExTRI2; PMID 9888873
- AQP8: ExTRI2; PMID 15735429
- ATM: ExTRI2; PMID 35256739
- ATP2B2: ExTRI2; PMID 16845470
- BACE1-AS: GEREDB; PMID 16988505
- BID: ExTRI2; PMID 21654191
- BMP4 (bone morphogenetic protein 4): ExTRI2; PMID 22652199
- BMP6 (bone morphogenetic protein 6): ExTRI2; PMID 21450970
- BTF3P11: ExTRI2; PMID 18513951
- CCNG1: ExTRI2; PMID 35256739
- CCNL2: ExTRI2; PMID 35911149
- CD1B: ExTRI2; PMID 20672290
- CD68: ExTRI2; PMID 18697866
- CDK1: ExTRI2; PMID 35256739, 21267808
- CDKN2B: NTNU Curated; PMID 16010433
- CDX2 (caudal type homeobox 2): ExTRI2; PMID 19551868
- CEACAM1: ExTRI2; PMID 29404511
- CEP120 (centrosomal protein 120): ExTRI2; PMID 37915003
- CES3: GEREDB; PMID 14642773
- CHST11: ExTRI2; PMID 23696875
- CHUK: ExTRI2; PMID 32839476
- CISD1 (CDGSH iron sulfur domain 1): ExTRI2; PMID 20520853
- CISH: ExTRI2; PMID 18999875
- CLEC7A: ExTRI2; PMID 20062524, 25251262
- COX8C: ExTRI2; PMID 28885690
- CPT2: ExTRI2; PMID 28647730
- CRABP1: ExTRI2; PMID 12023027
- CRABP2: ExTRI2; PMID 23833249
- CRY1: ExTRI2; PMID 37704580
- CRY2: ExTRI2; PMID 37704580
- CSF1R: ExTRI2; PMID 30816678
- CSH2: ExTRI2; PMID 11564716
- CTSD: ExTRI2; PMID 21632707
- CXCL6: ExTRI2; PMID 37704580
- CYP1B1: ExTRI2; PMID 35217024
- DCBLD2: ExTRI2; PMID 24133572
- DDAH1: ExTRI2; PMID 18250362
- DEFB103A: TRRUST; PMID 20970965
- DLC1: ExTRI2; PMID 28358928
- DNAH8: ExTRI2; PMID 27746188
- DOCK3: ExTRI2; PMID 29496354
- EDA: ExTRI2; PMID 29106399
- EDN2: ExTRI2; PMID 18172011
- ELAVL2: ExTRI2; PMID 35923698
- EPHA2: ExTRI2; PMID 33322916
- EPHB1: ExTRI2; PMID 27862692
- ERVW-1: ExTRI2; PMID 22573555
- EZH2: ExTRI2; PMID 26074876
- FAM78B: ExTRI2; PMID 22216000
- FAT1: ExTRI2; PMID 18304850
- FCHSD2: ExTRI2; PMID 26709809
- FGD3: ExTRI2; PMID 15972966
- FGF14: ExTRI2; PMID 28522250
- FHL2: ExTRI2; PMID 33322916
- FNDC5: ExTRI2; PMID 25936576
- FTL: ExTRI2; PMID 20345975
- FZD9: ExTRI2; PMID 35924166
- GADD45B (growth arrest and DNA damage inducible beta): ExTRI2, TFactS; PMID 35256739
- GPD1: ExTRI2; PMID 22238402
- GPHB5: ExTRI2; PMID 30181212, 11564716
- GRK2: ExTRI2; PMID 19420904
- HCAR3: ExTRI2, NTNU Curated; PMID 19633298
- HSPA1A: GEREDB; PMID 15315910, 19116451
- HSPG2: ExTRI2; PMID 21974932
- IDO1: ExTRI2; PMID 30619249
- ITGAV (integrin subunit alpha V): ExTRI2; PMID 30181212
- KBTBD11: ExTRI2; PMID 36434268
- KLK1: ExTRI2; PMID 28885690
- KLK15: NTNU Curated; PMID 7557447
- LANCL2: ExTRI2; PMID 20512604
- LCT: ExTRI2; PMID 28947679
- LDHB: ExTRI2; PMID 22967998
- LEF1: ExTRI2; PMID 33289586
- LOX: ExTRI2; PMID 24265769
- LOXL1 (lysyl oxidase like 1): ExTRI2; PMID 24265769
- LOXL2 (lysyl oxidase like 2): ExTRI2; PMID 24265769
- LRRC1: ExTRI2; PMID 36370237
- MACROD1: ExTRI2; PMID 12790785
- MAN1A2: ExTRI2; PMID 27920474
- MED1: TFactS
- MIR103A1: ExTRI2; PMID 22319216
- MIR425: ExTRI2; PMID 30822529
- MME: ExTRI2; PMID 33312191
- MMP7: ExTRI2; PMID 17593822
- NANOG: ExTRI2; PMID 22531638
- NNAT: ExTRI2; PMID 37400769
- NOTCH4: ExTRI2, TRRUST; PMID 20436223
- NPM1 (nucleophosmin 1): ExTRI2; PMID 20683949
- OIT3: ExTRI2; PMID 25824785
- OPRL1: ExTRI2; PMID 22391103
- PANK3: ExTRI2; PMID 22319216
- PER2: ExTRI2; PMID 37704580
- PEX16: ExTRI2; PMID 28017862
- PKLR (pyruvate kinase L/R): ExTRI2; PMID 17299084
- PLN: ExTRI2; PMID 27746188
- PM20D1: ExTRI2; PMID 31659023, 6550764
- PNPLA3: ExTRI2; PMID 32595495
- PPA1: ExTRI2; PMID 33722839
- PPP1R3G: ExTRI2; PMID 28467929
- PRKAG2 (protein kinase AMP-activated non-catalytic subunit gamma 2): ExTRI2; PMID 37932845
- PRKCE: ExTRI2, NTNU Curated; PMID 18945988
- PRPS1: NTNU Curated; PMID 24164426
- PSENEN: ExTRI2; PMID 30627958
- RCAN2: ExTRI2; PMID 34445348
- RETSAT: ExTRI2; PMID 19139408, 19940255
- RGMA: ExTRI2; PMID 34445348
- RIGI: ExTRI2; PMID 16303604
- S100A2: GEREDB; PMID 19859558
- SCD5: ExTRI2; PMID 10946019
- SELENBP1 (selenium binding protein 1): ExTRI2; PMID 31226166
- SENP2: TFactS
- SHH: ExTRI2; PMID 33431608, 22652199
- SLC27A5: ExTRI2; PMID 27997977
- SLC39A14: ExTRI2; PMID 26623077
- SOD3: ExTRI2; PMID 32417836, 29980143
- SORL1: ExTRI2; PMID 20970138
- SPDL1: ExTRI2; PMID 37915003
- SRF: ExTRI2; PMID 21490806
- SULF2: ExTRI2; PMID 33322916, 34445348
- SUMO1: TFactS
- TGFBR2: ExTRI2; PMID 23544048
- TGFBRAP1: NTNU Curated; PMID 20466759
- TIGAR: ExTRI2; PMID 33322916
- TIMP3: ExTRI2, NTNU Curated; PMID 22472882
- TLCD3B: NTNU Curated; PMID 23275342
- TMEM143: ExTRI2; PMID 18489901
- TMEM43: ExTRI2; PMID 18313022
- TRIM25 (tripartite motif containing 25): ExTRI2; PMID 30323259
- UGT1A10: TFactS
- UHRF1: ExTRI2; PMID 36332388
- VNN1: ExTRI2; PMID 23949622
- WTAP: ExTRI2; PMID 27430156
